A KEGG ortholog group

Reactions catalysed
- Methanol + Hydrogen peroxide <=> Formaldehyde + 2 H2O (R00602)
- L-Phenylalanine + Oxygen <=> 2-Phenylacetamide + CO2 (R00698)
- Coniferyl alcohol <=> Guaiacyl lignin (R02596)
- 2 3-Hydroxyanthranilate + 4 Oxygen <=> Cinnavalininate + 2 Superoxide + 2 Hydrogen peroxide + 2 H+ (R02670)
- Sinapyl alcohol <=> Syringyl lignin (R03919)
- 4-Coumaryl alcohol <=> p-Hydroxyphenyl lignin (R04007)
- 5-Hydroxyconiferyl alcohol <=> 5-Hydroxy-guaiacyl lignin (R07443)
- Isoniazid + Hydrogen peroxide <=> Isonicotinoyl radical + Diimine + 2 H2O (R11906)

Pathways
- Phenylalanine metabolism (map00360)
- Tryptophan metabolism (map00380)
- Phenylpropanoid biosynthesis (map00940)
- Drug metabolism - other enzymes (map00983)
- Metabolic pathways (map01100)
- Biosynthesis of secondary metabolites (map01110)

Functional classification
- Enzymes > 1. Oxidoreductases > 1.11  Acting on a peroxide as acceptor > 1.11.1  Peroxidases > 1.11.1.21  this ortholog

Name of this ortholog: catalase-peroxidase
KEGG ortholog K03782
Symbol: katG
EC: 1.11.1.21

Genes in model organisms
- Escherichia coli K-12 MG1655: katG
- Mycobacterium tuberculosis H37Rv: katG
- Synechocystis sp. PCC 6803: katG

Cross-references
- COG: COG0376

References
- Triggs-Raine BL et al. Nucleotide sequence of katG, encoding catalase HPI of Escherichia coli. J Bacteriol 170:4415-9 (1988) PMID:3045098
- Godocikova J et al. Molecular diversity of katG genes in the soil bacteria Comamonas. Arch Microbiol 192:175-84 (2010) doi:10.1007/s00203-009-0541-4
- Vlasits J et al. Probing hydrogen peroxide oxidation kinetics of wild-type Synechocystis catalase-peroxidase (KatG) and selected variants. Biochim Biophys Acta 1804:799-805 (2010) doi:10.1016/j.bbapap.2009.12.007
